centrosomal protein CEP295
KEGG ortholog K26251
Symbol: CEP295

Diseases:
- Seckel syndrome (H00992)

Functional classification:
- KEGG Orthology (KO) > Brite Hierarchies > Protein families: genetic information processing > Chromosome and associated proteins
- Chromosome and associated proteins > Eukaryotic type > Centrosome formation proteins > Centrosome duplication proteins > Other centrosome duplication proteins

Genes in model organisms:
- Homo sapiens (human): CEP295
- Mus musculus (house mouse): Cep295
- Rattus norvegicus (rat): Cep295
- Danio rerio (zebrafish): cep295

References:
- Izquierdo D et al. Stabilization of cartwheel-less centrioles for duplication requires CEP295-mediated centriole-to-centrosome conversion. Cell Rep 8:957-65 (2014) doi:10.1016/j.celrep.2014.07.022
